# GALNT12 protein (gene GALNT12, UniProt A6QLX6, BMDBP01921)

Organism: Bos taurus
Type: enzyme
General function: Involved in calcium ion binding

## Associated metabolites
Sucrose; Calcium; Manganese

## Pathways
Protein glycosylation; Protein modification